GALK2 (Homo sapiens): relations recorded in Comparative Toxicogenomics Database
Gene-to-gene relations here were derived automatically, often by joining two papers through a shared chemical. They need not mean that one gene acts on the other.

GALK2 has its state changed by ABCC1 [PMID 12018890, 23052202, 26598702]; AQP7 [PMID 11972053, 32406909]; AQP9 [PMID 11972053, 15336539, 16968895, 19100828, 19341753, 23563754 and 3 more]; AS3MT [PMID 28537708, 32406909]; CSF3 [PMID 22940758, 26598702]; CTSL [PMID 23968587, 32406909]; GSTO1 [PMID 16930657, 32406909]; PNP [PMID 12928150, 19248796, 32406909]; SLC2A1 [PMID 17064664, 26598702]; SLCO1B1 [PMID 16479312, 32406909].
GALK2 is affected by Arsenic [PMID 25304211]; Arsenic Trioxide [PMID 26598702]; CH-223191 [PMID 28655636]; N(alpha)-methyl-L-tryptophan [PMID 31054353]; Resveratrol [PMID 23557933]; Tungsten carbide [PMID 20105288]; aflatoxin B1 [PMID 22100608]; all-trans-retinoic acid [PMID 15498508]; arsenite(3-) [PMID 32406909]; atrazine [PMID 22378314]; benzo[a]pyrene [PMID 27901495]; cobalt atom [PMID 20105288]; cobalt dichloride [PMID 20105288]; cyclosporin A [PMID 20106945]; dicrotophos [PMID 28302478]; methyl methanesulfonate [PMID 23649840]; paracetamol [PMID 22230336]; progesterone [PMID 18070364]; quercitrin [PMID 25193878]; sunitinib [PMID 31533062]; tamibarotene [PMID 15498508]; testosterone enanthate [PMID 17440010]; thapsigargin [PMID 22378314]; tunicamycin [PMID 22378314]; valproic acid [PMID 29154799, 29501571].
GALK2 is in a complex with G3BP1.